VAV Proteins as Double Agents in Cancer: Oncogenes with Tumor Suppressor Roles
VAV Proteins as Double Agents in Cancer: Oncogenes with Tumor Suppressor Roles. Myriam Cuadrado, et al. Biology (Basel). 2021 Sep;10(9):888. PMC8466051, F2

The tumor suppressor activity of VAV1 in T cell neoplasms. (A) In human TLX+ T-ALL, the aberrant expression of TLX proteins leads to the transcriptional repression of VAV1 gene and the upregulation of ICN1 signaling. See further details in main text. (B) The presence of VAV1 gene mutations that causes the expression of a nonfunctional or absent CSH3 domain might account for the deletion of the tumor suppressor pathway and the increase of ICN1 levels in human PTCLs. We hypothesize that the concurrent engagement of VAV1-dependent canonical routes and ICN1 pathways might play a critical role in T cell transformation. In PTCLs, VAV1 mutations are found at amino acids of the Ac (Tyr174), PH (Lys404), ZF (Glu556) and CSH3 (Arg798 and Arg822) domains. Furthermore, all the truncations and fusions are targeting the CSH3 domain (i.e. VAV1-MYO1F and VAV1-S100A7). VAV1 mutations in PTLCs are reviewed in []. Examples of deficient (unable to bind CBL-B) and gain-of-function (hyperstimulation of RAC1 and NFAT pathways) mutations are shown as blue diamonds and red circles, respectively.

Possible Homo sapiens genes, matched automatically to the figure's text: NOTCH1, RBPJ, VAV1
Possible Mus musculus genes, matched automatically to the figure's text: Notch1, Rbpj, Vav1
